Pathway figure: Bioactive components-modified smart implants for vascularization and osteogenesis
Paper: Advancement in smart bone implants: the latest multifunctional strategies and synergistic mechanisms for tissue repair and regeneration. Shishuo Li, et al. Bioact Mater. 2025 Sep;51(NA). PMC12146007, F15
Possible Homo sapiens genes, matched automatically to the figure's text: HDAC7, MAGT1, COL4A2, RUNX2

Caption: Bioactive components-modified smart implants for vascularization and osteogenesis. (a) Schemata of construction of the Mg-enriched 3D culture system for bone regeneration. Mg2+ influx via magnesium transporter subtype 1 (MagT1) mediates the osteogenic differentiation of stem cells. (b) ALP staining of BMSCs treated with or without PD98059. (c) Semiquantitative analysis of ALP activity in BMSCs. Mg2+ promotes osteogenic differentiation through selective activation of the Erk1/2 signaling pathway (depressing specific inhibitor PD98059). (d) Evaluation of neovascularization in nude mice in vivo. Blood perfusion in each group was detected by laser Doppler imaging (LDI) at different time points. Implantation sites are circled. A Mg-enriched environment stimulated neovascularization from days 3–14 [277]. Copyright 2019, Wiley-VCH Verlag. (e) Schematic diagram depicting the detailed mechanisms involved in the improvement of osteogenesis and angiogenesis by miR-1260a derived from BMSC-Fe3O4-SMF-Exos. (SMF: static magnetic field; Exos: Exosomes) [298] Copyright 2021, Springer Nature
